tetramethyl-p-phenylenediamine
Rattus norvegicus, Comparative Toxicogenomics Database, MeSH C000599600

Effects on cell and tissue processes:
- tetramethyl-p-phenylenediamine results in increased vacuole organization, in Quadriceps Muscle (PMID 28717097)
